Reaction: kanamycin-A:NADP+ oxidoreductase
KEGG reaction R10417

Equation
Kanamycin A + NADP+ <=> 2'-Dehydrokanamycin A + NADPH + H+

Compounds
* NADPH (C00005, C21H30N7O17P3)
* NADP+ (C00006, C21H29N7O17P3)
* H+ (C00080, H)
* Kanamycin A (C01822, C18H36N4O11)
* 2'-Dehydrokanamycin A (C20509, C18H34N4O11)

Substrate-product pairs
* NADPH / NADP+ (RC00001)
* Kanamycin A / 2'-Dehydrokanamycin A (RC00182)

Pathways
* Neomycin, kanamycin and gentamicin biosynthesis (map00524)
* Biosynthesis of secondary metabolites (map01110)

Enzymes
* 2'-dehydrokanamycin reductase (EC 1.1.1.355)

Orthologs
* 2'-dehydrokanamycin reductase (kanK, kacC, K20152)

Cross-references
* RHEA: 35838
